Amino acids in cancer
Amino acids in cancer. Elizabeth L. Lieu, et al. Exp Mol Med. 2020 Jan;52(1):15-30. PMC7000687, Fig. 2

a Reverse-transsulfuration pathway: Cysteine can be produced from methionine through the reverse-transsulfuration pathway. This pathway is a combination of the methionine cycle and transsulfuration pathway. Homocysteine, the intermediate of the first step in the transsulfuration pathway, is generated from the methionine cycle. Serine condenses with homocysteine, producing cystathionine. Cystathionine is then converted to cysteine and alpha-ketobutyrate by CGL. Key enzymes are in red circle. THF tetrahydrofolate, CBS cystathionine β-synthase, SAM S-adenosylmethionine, CGL cystathionine γ-lyase. b Polyamine synthesis: Polyamines (putrescine, spermine, and spermidine) are synthesized from the amino acid arginine, and are converted from one to another (in the order of putrescine to spermidine to spermine). SAM, as the precursor of dcSAM, is the major donor for constructing polyamine structures. Key enzymes are in red circle. ODC ornithine decarboxylase, AMD S-adenosylmethionine decarboxylase, SAM S-adenosylmethionine, dcSAM decarboxylated S-adenosylmethionine. c Nitrogen and carbon source for nucleic acids: Aspartate, glycine, and glutamine provide nitrogen, and glycine and one-carbon units from the folate cycle (as a form of formate) provide carbon for purines. Glycine is formate’s indirect precursor through one-carbon metabolism, providing formate for biochemical reactions in purine biosynthesis. Aspartate and glutamine are the main amino acids involved in pyrimidine synthesis. Carbon (C) is in yellow, and nitrogen (N) is in green. d GSH and NADPH as antioxidants: Reactive oxygen species (ROS) bind and damage cellular macromolecules. The oxidation of NADPH and GSH allows ROS to be reduced to an inactive state. GSH reduces hydrogen peroxide to water and becomes oxidized to GSSG by GPX. Oxidized glutathione (GSSG) is then reduced back to GSH by GR in the presence of NADPH. Enzymes are shown in red circles. GPX glutathione peroxidase, GR glutathione reductase, GSH reduced glutathione, GSSG oxidized glutathione, NADPH reduced nicotinamide adenine dinucleotide phosphate, NADP+ oxidized nicotinamide adenine dinucleotide phosphate. e Amidation reaction for asparagine synthesis: Asparagine is synthesized by an amidotransferase reaction, catalyzed by asparagine synthetase (ASNS). The conserved amide group nitrogen is in a red box, while the enzyme is in a red circle.
